EC 4.1.1.2: oxalate decarboxylase (BRENDA) (part 2 of 4)
Reaction: oxalate + H+ = formate + CO2

Activators (+):
- 6fold higher specific activity after induction by 5 mM oxalic acid, also some non-induced activity; Dichomitus squalens [Makela 2002]
- OxdC is maximally expressed under acidic growth conditions (LB medium acidified to pH 5.4 with either phytate or HCl); Bacillus subtilis [MacLellan 2009]
- YvrI and its associated coregulators YvrHa and YvrL are required for the regulation of OxdC expression by acid stress; Bacillus subtilis [MacLellan 2009]
- induced by 5 mM oxalic acid; Trametes versicolor, Trametes ochracea, Atheliachaete sanguinea [Makela 2002]
- induced by acidic pH and not by oxalate; Bacillus subtilis [Tanner 2001]
- induced by low pH, not by oxalate salts; Bacillus subtilis [Just 2004]
- not induced by oxalate, but acid induced; Bacillus subtilis [Anand 2002]
- overexpression of YvrI results in induction of OxdC transcription; Bacillus subtilis [MacLellan 2008]
- pH-dependent induction in acidic growth media, particularly at pH 5, but not by oxalate; Bacillus subtilis [Tanner 2000]
- arabic gum (about 120% activity at 0.1% (w/v)); Lactiplantibacillus plantarum [Kotb 2018]
- arabinogalactan (about 150% activity at 0.1% (w/v)); Lactiplantibacillus plantarum [Kotb 2018]
- ferrocyanide (about 112% activity at 5 mM); Lactiplantibacillus plantarum [Kotb 2018]
- fructooligosaccharide (about 160% activity at 0.1% (w/v)); Lactiplantibacillus plantarum [Kotb 2018]
- guar gum (about 140% activity at 0.1% (w/v)); Lactiplantibacillus plantarum [Kotb 2018]
- inulin (about 110% activity at 0.1% (w/v)); Lactiplantibacillus plantarum [Kotb 2018]
- L-ascorbate (about 110% activity at 5 mM); Lactiplantibacillus plantarum [Kotb 2018]
- lactitol (about 130% activity at 0.1% (w/v)); Lactiplantibacillus plantarum [Kotb 2018]
- maltodextrin (about 145% activity at 0.1% (w/v)); Lactiplantibacillus plantarum [Kotb 2018]
- o-phenylenediamine (about 138% activity at 5 mM); Lactiplantibacillus plantarum [Kotb 2018]
- O2 (dioxygen-dependent reaction suggesting the role of a transition metal in catalysis); Bacillus subtilis [Tanner 2000]
- O2 (requires catalytic dioxygen for activity); Bacillus subtilis [Reinhardt 2003]
- Triton X-100 (about 115% activity at 5 mM); Lactiplantibacillus plantarum [Kotb 2018]

Inhibitors (-):
- up to 4 mM chlorate has no inhibitory effect on oxalate decarboxylase; Aspergillus niger [Cassland 2010]
- 2-oxoglutaric acid (about 82% residual activity at 25 mM); Lactiplantibacillus plantarum [Kotb 2018]
- Biomimetic monochlorotriazinyl dyes (bearing a mercaptopyruvate at the terminal biomimetic moiety, competitive against oxalate); Aspergillus phoenicis [Labrou 1995]
- Chlorite (26% residual activity at 8.0 mM); Aspergillus niger [Cassland 2010]
- Citric acid (about 77% residual activity at 25 mM); Lactiplantibacillus plantarum [Kotb 2018]
- Co2+ (complete inhibition at 10 mM); Aspergillus niger [Cassland 2010]
- Dithionite; Aspergillus niger [Emiliani 1968]
- Dithionite (1 mM, complete loss of activity, some irreversible effect); Bacillus subtilis [Tanner 2001]
- formic acid (75% residual activity at 20 mM); Aspergillus niger [Cassland 2010]
- Fumaric acid (about 73% residual activity at 25 mM); Lactiplantibacillus plantarum [Kotb 2018]
- glycolic acid (88% residual activity at 20 mM); Aspergillus niger [Cassland 2010]
- hydrogen peroxide (5% residual activity at 20 mM); Aspergillus niger [Cassland 2010]
- hydroxylamine; Aspergillus niger [Emiliani 1968]
- hydroxylamine (about 50% residual activity at 5 mM); Lactiplantibacillus plantarum [Kotb 2018]
- Maleic acid (about 69% residual activity at 25 mM); Lactiplantibacillus plantarum [Kotb 2018]
- malonic acid (about 68% residual activity at 25 mM); Lactiplantibacillus plantarum [Kotb 2018]
- NaBr (about 71% residual activity at 50 mM); Lactiplantibacillus plantarum [Kotb 2018]
- NaCl (about 98% residual activity at 50 mM); Lactiplantibacillus plantarum [Kotb 2018]
- NaF (about 68% residual activity at 50 mM); Lactiplantibacillus plantarum [Kotb 2018]
- NaI (about 82% residual activity at 50 mM); Lactiplantibacillus plantarum [Kotb 2018]
- nitric oxide (reversible inhibition under dioxygen-depleted conditions with 100fold reduction of activity in the presence of 0.05 mM nitric oxide. At 12 min, air is re-introduced, resulting in the restoration of full OxDC catalytic activity, albeit after a time lag of approximately 5 min); Bacillus subtilis [Moral 2011]
- oxalate (substrate inhibition); Bacillus subtilis [Anand 2002]
- oxaloacetic acid (about 68% residual activity at 25 mM); Lactiplantibacillus plantarum [Kotb 2018]
- phosphate (competitive); Flammulina velutipes [Mehta 1991]
- Phthalic acid (about 97% residual activity at 25 mM); Lactiplantibacillus plantarum [Kotb 2018]
- SO32-; Aspergillus niger [Emiliani 1968]
- Sodium dithionite (about 75% residual activity at 5 mM); Lactiplantibacillus plantarum [Kotb 2018]
- sodium sulfite (about 60% residual activity at 5 mM); Lactiplantibacillus plantarum [Kotb 2018]
- succinic acid (about 77% residual activity at 25 mM); Lactiplantibacillus plantarum [Kotb 2018]
- sulfite (complete inhibition at 1.0 mM); Aspergillus niger [Cassland 2010]
- Surface-active ionic substances (anionic or cationic); Aspergillus niger [Emiliani 1968]

Ki:
- 0.04 mM for nitric oxide (apparent value, pH and temperature not specified in the publication); Bacillus subtilis [Moral 2011]

KM:
- Fourier transform infrared spectroscopy to monitor in real time both substrate consumption and product formation, the Km for oxalate determined using this assay is 3.8fold lower than that estimated from a stopped assay, overview, solvent deuterium kinetic isotope effect, overview; Bacillus subtilis [Muthusamy 2006]
- kinetic analysis, different assay methods; Bacillus subtilis [Just 2007]
- kinetic data, kinetic mechanism; Bacillus subtilis [Reinhardt 2003]
- kinetics of recombinant wild-type and mutant enzymes, overview; Bacillus subtilis [Burrell 2007]
- steady-state kinetics of mutant enzyme, minimal kinetic model; Bacillus subtilis [Svedruzic 2007]
- steady-state kinetics of the T165S and T165V enzyme mutants, overview; Bacillus subtilis [Saylor 2012]
- 0.006 mM for oxalate; Cavia porcellus [Murthy 1981]
- 1 mM for oxalate (pH 4, 26°C, R270K mutant OxdC); Bacillus subtilis [Just 2004]
- 1.14 mM for oxalate (pH 4.0, 26°C, recombinant mutant R270Q); Bacillus subtilis [Just 2007]
- 1.9 mM for oxalate (pH 4.0, 26°C, recombinant mutant R92K); Bacillus subtilis [Just 2007]
- 10.1 mM for oxalate (mutant enzyme E280Q, in 50 mM NaOAc (pH 4.2), 0.2% (v/v) Triton X-100, 0.5 mM o-phenylenediamine, at 22°C); Bacillus subtilis [Moomaw 2009]
- 11.2 mM for oxalate (pH 4.0, 26°C, recombinant mutant D297A); Bacillus subtilis [Just 2007]
- 11.6 mM for oxalate (pH 4.0, 26°C, recombinant mutant H299A); Bacillus subtilis [Just 2007]
- 12.7 mM for oxalate (at pH 5.0 and 35°C); Lactiplantibacillus plantarum [Kotb 2018]
- 13.5 mM for oxalate (pH 4.0, 26°C, recombinant mutant E162Q); Bacillus subtilis [Just 2007]
- 14 mM for oxalate (pH 4, 26°C, E162Q mutant OxdC); Bacillus subtilis [Just 2004]
- 15 mM for oxalate; Bacillus subtilis [Anand 2002]
- 15 mM for oxalate (pH 5, 26°C, recombinant YvrK); Bacillus subtilis [Tanner 2001]
- 15.46 mM for oxalate (soluble enzyme, citrate buffer (0.05 M, pH 4.0), at 37°C); Bacillus subtilis [Lin 2011]
- 16.4 mM for oxalate (pH 4, 26°C, wild-type OxdC); Bacillus subtilis [Just 2004]
- 17.4 mM for oxalate (pH 4.0, 26°C, recombinant mutant E162D); Bacillus subtilis [Just 2007]
- 2 mM for oxalate (pH 4, 26°C, R92K mutant OxdC); Bacillus subtilis [Just 2004]
- 2 mM for oxalate (pH 4.0, recombinant mutant E162A/N163S/S164N); Bacillus subtilis [Burrell 2007]
- 2.3 mM for oxalate (pH 4.0, 26°C, recombinant deletion mutant DELTA163-163); Bacillus subtilis [Just 2007]
- 2.9 mM for oxalate (mutant enzyme E101A , in 50 mM NaOAc (pH 4.2), 0.2% (v/v) Triton X-100, 0.5 mM o-phenylenediamine, at 22°C); Bacillus subtilis [Moomaw 2009]
- 2.9 mM for oxalate (mutant enzyme E101Q/E280Q, in 50 mM NaOAc (pH 4.2), 0.2% (v/v) Triton X-100, 0.5 mM o-phenylenediamine, at 22°C); Bacillus subtilis [Moomaw 2009]
- 22.61 mM for oxalate (Eupergit C-immobilized enzyme, citrate buffer (0.05 M, pH 4.0), at 37°C); Bacillus subtilis [Lin 2011]
- 25 mM for oxalate (pH 4.0, 26°C, recombinant mutant T165P); Bacillus subtilis [Just 2007]
- 27 mM for oxalate (mutant enzyme W132F, at pH 4.2 and 25°C); Bacillus subtilis [Zhu 2018]
- 3 mM for oxalate (mutant enzyme E280A , in 50 mM NaOAc (pH 4.2), 0.2% (v/v) Triton X-100, 0.5 mM o-phenylenediamine, at 22°C); Bacillus subtilis [Moomaw 2009]
- 3.4 mM for oxalate (mutant enzyme E101D, in 50 mM NaOAc (pH 4.2), 0.2% (v/v) Triton X-100, 0.5 mM o-phenylenediamine, at 22°C); Bacillus subtilis [Moomaw 2009]
- 31 mM for oxalate (pH 4.0, 26°C, recombinant mutant S164A); Bacillus subtilis [Just 2007]
- 4 mM for oxalate (mutant enzyme E101Q, in 50 mM NaOAc (pH 4.2), 0.2% (v/v) Triton X-100, 0.5 mM o-phenylenediamine, at 22°C); Bacillus subtilis [Moomaw 2009]
- 4 mM for oxalate (pH 4, 26°C, E333A mutant OxdC); Bacillus subtilis [Just 2004]
- 4 mM for oxalate (wild type enzyme, at pH 4.2 and 25°C); Bacillus subtilis [Zhu 2018]
- 4.1 mM for oxalate (pH 4.0, 26°C, recombinant mutant E333A); Bacillus subtilis [Just 2007]
- 4.5 mM for oxalate; Flammulina velutipes [Mehta 1991]
- 4.5 mM for oxalate (native OXDC); Flammulina velutipes [Kesarwani 2000]
- 5 mM for oxalate (recombinant OXDC, expressed in Nicotiana tabaccum); Flammulina velutipes [Kesarwani 2000]
- 5 mM for oxalic acid (non-His-tagged recombinant enzyme); Bacillus subtilis [Tabares 2009]
- 5.4 mM for oxalate (mutant enzyme E280D, in 50 mM NaOAc (pH 4.2), 0.2% (v/v) Triton X-100, 0.5 mM o-phenylenediamine, at 22°C); Bacillus subtilis [Moomaw 2009]
- 6.3 mM for oxalate (pH 4.0, 26°C, recombinant mutant E333D); Bacillus subtilis [Just 2007]
- 6.6 mM for oxalate (pH 4.0, recombinant wild-type enzyme); Bacillus subtilis [Burrell 2007]
- 6.6-16.4 mM for oxalate (pH 4.0, 26°C, recombinant wild-type enzyme); Bacillus subtilis [Just 2007]
- 7 mM for oxalic acid (His-tagged recombinant enzyme); Bacillus subtilis [Tabares 2009]
- 71 mM for oxalate (pH 4.0, 26°C, recombinant mutant E161A); Bacillus subtilis [Just 2007]
- 8 mM for oxalate (pH 4, 26°C, R270A mutant OxdC); Bacillus subtilis [Just 2004]
- 8 mM for oxalate (pH 4.0, 26°C, recombinant mutant R270A); Bacillus subtilis [Just 2007]
- 8.4 mM for oxalate (wild type enzyme, in 50 mM NaOAc (pH 4.2), 0.2% (v/v) Triton X-100, 0.5 mM o-phenylenediamine, at 22°C); Bacillus subtilis [Moomaw 2009]
- 9.1 mM for oxalate (pH 4.0, recombinant mutant S161D/E162A); Bacillus subtilis [Burrell 2007]
- 97 mM for oxalate (pH 4.0, recombinant mutant S161D/N163S/S164N); Bacillus subtilis [Burrell 2007]

kcat:
- 0.012 s-1 for oxalate (mutant enzyme E101Q/E280Q, in 50 mM NaOAc (pH 4.2), 0.2% (v/v) Triton X-100, 0.5 mM o-phenylenediamine, at 22°C); Bacillus subtilis [Moomaw 2009]
- 0.019 s-1 for oxalate (mutant enzyme E280A , in 50 mM NaOAc (pH 4.2), 0.2% (v/v) Triton X-100, 0.5 mM o-phenylenediamine, at 22°C); Bacillus subtilis [Moomaw 2009]
- 0.046 s-1 for oxalate (mutant enzyme E101A , in 50 mM NaOAc (pH 4.2), 0.2% (v/v) Triton X-100, 0.5 mM o-phenylenediamine, at 22°C); Bacillus subtilis [Moomaw 2009]
- 0.14 s-1 for oxalate (mutant enzyme E280D, in 50 mM NaOAc (pH 4.2), 0.2% (v/v) Triton X-100, 0.5 mM o-phenylenediamine, at 22°C); Bacillus subtilis [Moomaw 2009]
- 0.3 s-1 for oxalate (pH 4.2, 23C, mutant E162Q); Bacillus subtilis [Svedruzic 2007]
- 0.49 s-1 for oxalate (mutant enzyme E101D, in 50 mM NaOAc (pH 4.2), 0.2% (v/v) Triton X-100, 0.5 mM o-phenylenediamine, at 22°C); Bacillus subtilis [Moomaw 2009]
- 0.62 s-1 for oxalate (mutant enzyme E101Q, in 50 mM NaOAc (pH 4.2), 0.2% (v/v) Triton X-100, 0.5 mM o-phenylenediamine, at 22°C); Bacillus subtilis [Moomaw 2009]
- 0.62 s-1 for oxalate (mutant enzyme E280Q, in 50 mM NaOAc (pH 4.2), 0.2% (v/v) Triton X-100, 0.5 mM o-phenylenediamine, at 22°C); Bacillus subtilis [Moomaw 2009]
- 0.9 s-1 for oxalate (pH 4.2, 23C, mutant R92K); Bacillus subtilis [Svedruzic 2007]
- 2-8 s-1 for oxalate (per manganese atom, at pH 4.2, 25°C); Bacillus subtilis [Wolfenden 2011]
- 29 s-1 for oxalate (pH 4.2, 23C, mutant E162D); Bacillus subtilis [Svedruzic 2007]
- 53 s-1 for oxalate (wild type enzyme, in 50 mM NaOAc (pH 4.2), 0.2% (v/v) Triton X-100, 0.5 mM o-phenylenediamine, at 22°C); Bacillus subtilis [Moomaw 2009]
- 54 s-1 for oxalate; Bacillus subtilis [Anand 2002]
- 54 s-1 for oxalate (pH 5, 26°C, recombinant YvrK); Bacillus subtilis [Tanner 2001]
- 57 s-1 for oxalate (pH 4.2, 23C, wild-type enzyme); Bacillus subtilis [Svedruzic 2007]
- 60 s-1 for oxalate (mutant enzyme W132F, at pH 4.2 and 25°C); Bacillus subtilis [Zhu 2018]
- 60 s-1 for oxalate (wild type enzyme, at pH 4.2 and 25°C); Bacillus subtilis [Zhu 2018]
- 64 s-1 for oxalate (at pH 5.0 and 35°C); Lactiplantibacillus plantarum [Kotb 2018]

kcat/KM:
- 0.004 mM-1 s-1 for oxalate (mutant enzyme E101Q/E280Q, in 50 mM NaOAc (pH 4.2), 0.2% (v/v) Triton X-100, 0.5 mM o-phenylenediamine, at 22°C); Bacillus subtilis [Moomaw 2009]
- 0.006 mM-1 s-1 for oxalate (mutant enzyme E280A , in 50 mM NaOAc (pH 4.2), 0.2% (v/v) Triton X-100, 0.5 mM o-phenylenediamine, at 22°C); Bacillus subtilis [Moomaw 2009]
- 0.016 mM-1 s-1 for oxalate (mutant enzyme E101A , in 50 mM NaOAc (pH 4.2), 0.2% (v/v) Triton X-100, 0.5 mM o-phenylenediamine, at 22°C); Bacillus subtilis [Moomaw 2009]
- 0.026 mM-1 s-1 for oxalate (mutant enzyme E280D, in 50 mM NaOAc (pH 4.2), 0.2% (v/v) Triton X-100, 0.5 mM o-phenylenediamine, at 22°C); Bacillus subtilis [Moomaw 2009]
- 0.061 mM-1 s-1 for oxalate (mutant enzyme E280Q, in 50 mM NaOAc (pH 4.2), 0.2% (v/v) Triton X-100, 0.5 mM o-phenylenediamine, at 22°C); Bacillus subtilis [Moomaw 2009]
- 0.144 mM-1 s-1 for oxalate (mutant enzyme E101D, in 50 mM NaOAc (pH 4.2), 0.2% (v/v) Triton X-100, 0.5 mM o-phenylenediamine, at 22°C); Bacillus subtilis [Moomaw 2009]
- 0.155 mM-1 s-1 for oxalate (mutant enzyme E101Q, in 50 mM NaOAc (pH 4.2), 0.2% (v/v) Triton X-100, 0.5 mM o-phenylenediamine, at 22°C); Bacillus subtilis [Moomaw 2009]
- 1.3 mM-1 s-1 for oxalate (mutant enzyme W132F, at pH 4.2 and 25°C); Bacillus subtilis [Zhu 2018]
- 10 mM-1 s-1 for oxalate (wild type enzyme, at pH 4.2 and 25°C); Bacillus subtilis [Zhu 2018]
- 11 mM-1 s-1 for oxalic acid (His-tagged recombinant enzyme); Bacillus subtilis [Tabares 2009]
- 11 mM-1 s-1 for oxalic acid (non-His-tagged recombinant enzyme); Bacillus subtilis [Tabares 2009]
- 5.05 mM-1 s-1 for oxalate (at pH 5.0 and 35°C); Lactiplantibacillus plantarum [Kotb 2018]
- 6.309 mM-1 s-1 for oxalate (wild type enzyme, in 50 mM NaOAc (pH 4.2), 0.2% (v/v) Triton X-100, 0.5 mM o-phenylenediamine, at 22°C); Bacillus subtilis [Moomaw 2009]

Specific activity:
- activity of recombinant wild-type and mutant enzymes, overview; Bacillus subtilis [Just 2007]
- maximal activity at a partial pressure of 0.04 atm of O2; Aspergillus niger [Emiliani 1968]
- no activity detectable without induction by oxalic acid; Trametes versicolor, Trametes ochracea [Makela 2002]
- of the 16 pH-adjusted bleaching filtrates collected from mills studied, ODC F has the highest activity in eight, ODCs B and E in three each, overview; uncultured fungus [Winestrand 2014]
- specific activity of oxalate decarboxylase in crude cell-free extract of recombinant Lactobacillus plantarum NC8 and Escherichia coli (pLB36) compared with wild-type Lactobacillus plantarum NC8; Bacillus subtilis [Anbazhagan 2013]
- two assay methods, stopped assay and Fourier transform infrared spectroscopy to monitor in real time both substrate consumption and product formation; Bacillus subtilis [Muthusamy 2006]
- very low activity without induction by oxalic acid; Atheliachaete sanguinea [Makela 2002]
- 0.4 µmol/min/mg (purified recombinant mutants R92K/R270K, E162Q and E333Q); Bacillus subtilis [Svedruzic 2007]
- 0.7 µmol/min/mg (purified recombinant mutant E162Q/E333Q); Bacillus subtilis [Svedruzic 2007]
- 1.3 µmol/min/mg (purified recombinant mutant R92K); Bacillus subtilis [Svedruzic 2007]
- 14 µmol/min/mg (non-induced specific activity, growth without oxalic acid); Dichomitus squalens [Makela 2002]
- 15 µmol/min/mg (induced specific activity by 5 mM oxalic acid); Atheliachaete sanguinea [Makela 2002]
- 2.4 µmol/min/mg (purified recombinant mutant R270K); Bacillus subtilis [Svedruzic 2007]
- 22 µmol/min/mg (mutant enzyme T165S, in 50 mM sodium acetate, pH 4.2, temperature not specified in the publication); Bacillus subtilis [Imaram 2011]
- 29 µmol/min/mg (mutant enzyme S161T, in 50 mM sodium acetate, pH 4.2, temperature not specified in the publication); Bacillus subtilis [Imaram 2011]
- 30-72 µmol/min/mg (purified wild-type enzyme, dependent on purification procedure); Bacillus subtilis [Svedruzic 2007]
- 4 µmol/min/mg (purified recombinant mutant E333D); Bacillus subtilis [Svedruzic 2007]
- 4.5 µmol/min/mg (mutant enzyme T165V, in 50 mM sodium acetate, pH 4.2, temperature not specified in the publication); Bacillus subtilis [Imaram 2011]
- 40 µmol/min/mg (purified recombinant mutant E162D); Bacillus subtilis [Svedruzic 2007]
- 40 µmol/min/mg (wild type enzyme, in 50 mM sodium acetate, pH 4.2, temperature not specified in the publication); Bacillus subtilis [Imaram 2011]
- 41 µmol/min/mg (strain R/7, induced specific activity by 5 mM oxalic acid); Trametes versicolor [Makela 2002]
- 48 µmol/min/mg (mutant enzyme S161A, in 50 mM sodium acetate, pH 4.2, temperature not specified in the publication); Bacillus subtilis [Imaram 2011]
- 6.567 µmol/min/mg (purified truncated AtuOXDC); Agrobacterium tumefaciens [Shen 2008]
- 65 µmol/min/mg (pH 5, 26°C, recombinant YvrK); Bacillus subtilis [Tanner 2001]
- 86 µmol/min/mg (induced specific activity by 5 mM oxalic acid); Dichomitus squalens [Makela 2002]
- 9 µmol/min/mg (induced specific activity by 5 mM oxalic acid); Trametes ochracea [Makela 2002]

Function:
- analysis of transport of the product, i.e., CO2, from the reaction center to the surface of the enzyme using atomistic molecular dynamics simulations. Structure-function analysis using protein crystal structure, PDB ID 1L3J, simulations, overview. Domain I is the active site domain, while domain II is nonreceptive to hosting the formate and is incapable of releasing the CO2 molecule; Bacillus subtilis [Karmakar 2013]
- the conformational properties of an active-site loop segment, defined by residues Ser161-Glu162-Asn163-Ser164, are important for modulating the intrinsic reactivity of Mn(II) in the active site of Bacillus subtilis oxalate decarboxylase. O2 might participate as a reversible electron sink in two putative proton-coupled electron transfer steps and is not merely used to generate a protein-based radical or oxidized metal center. The conserved Arg/Thr hydrogen bond is important for correctly locating the side chain of Glu162, which mediates a proton-coupled electron transfer step prior to decarboxylation in the catalytically competent form of the enzyme; Bacillus subtilis [Saylor 2012]
- the enzyme is involved in resistance against oxalate- and Nep1-like protein-producing pathogens in plants. Oxalic acid and Nep1-like proteins are recognized as elicitors of programmed cell death in plants, which is crucial for the pathogenic success of necrotrophic plant pathogens and involves reactive oxygen species; Flammulina velutipes [da Silva 2011]
- evolution (oxalate decarboxylase belongs to the low-pH-inducible cupin superfamily of enzymes); Flammulina velutipes [Chakraborty 2013]
- physiological function (enzyme expression in Glycine max and Lathyrus sativus improves seed quality and tolerance to the fungal pathogen Sclerotinia sclerotiorum); Flammulina velutipes [Kumar 2016]
- physiological function (rats artificially colonized by recombinant Lactobacillus plantarum expressing and secreting heterologous oxalate decarboxylase show reduced urinary oxalate excretion therby preventing renal calcium oxalate stone deposition); Lactiplantibacillus plantarum [Sasikumar 2014b]

Expression:
- up-regulated (OxDC expression is induced by addition of inorganic acids including hydrochloric acid, sulfuric acid, and phosphoric acid to culture media); Trametes versicolor [Zhu 2010]
- up-regulated (YvrI is essential for acid stress induction of oxdC transcription, YvrI and YvrL regulate OxdC accumulation in response to acid stress); Bacillus subtilis [MacLellan 2009]

Localisation:
- cell wall; Bacillus subtilis [MacLellan 2009]
- cell wall (the accumulation of OxdC in the cell wall proteome under acidic growth conditions is absolutely dependent on YvrI); Bacillus subtilis [MacLellan 2009]
- cytoplasm; Dichomitus squalens, Bacillus subtilis [Makela 2002, Just 2004]
- cytosol; Bacillus subtilis [Tanner 2000]
- cytosol (OXDC is most likely translocated from cytosol to the periplasm by a twin-arginine translocation system); Agrobacterium tumefaciens [Shen 2008]
- extracellular; Trametes versicolor [Dutton 1994]
- intracellular; Trametes versicolor, Trametes ochracea, Atheliachaete sanguinea [Makela 2002]
- intracellular (localized close to the plasma membrane and in intracellular vesicles); Trametes versicolor [Dutton 1994]
- periplasm (OXDC is most likely translocated from cytosol to the periplasm by a twin-arginine translocation system); Agrobacterium tumefaciens [Shen 2008]
- soluble (recombinant YoaN); Bacillus subtilis [Tanner 2001]
- soluble (recombinant YvrK); Bacillus subtilis [Tanner 2001]

Source tissue:
- blood; Cavia porcellus [Murthy 1981]
- intestine; Cavia porcellus [Murthy 1981]
- kidney; Cavia porcellus [Murthy 1981]
- liver; Cavia porcellus [Murthy 1981]
- mycelium; Sclerotinia sclerotiorum, Trametes versicolor, Flammulina sp. [Magro 1988, Dutton 1994, Dias 2006, Walz 2008, Liang 2015]

Post-translational modification:
- glycoprotein; Agaricus bisporus [Maekelae 2010]
- glycoprotein (15% neutral sugar content); Flammulina velutipes [Mehta 1991]
- glycoprotein (recombinant enzyme, expressed in tobacco or tomato plants, is partially glycosylated, four potential N-linked glycosylation sites); Flammulina velutipes [Kesarwani 2000]

References:
[Magro 1988] Magro, P.; Marciano, P.; Di Lenna, P. Enzymatic oxalate decarboxylase isolates of Sclerotinia sclerotium (1988), FEMS Microbiol. Lett., 49, 49-52.
[Murthy 1981] Murthy, M.S.R.; Talwar, H.S.; Nath, R.; Thind, S.K. Oxalate decarboxylase from guinea pig liver (1981), IRCS Med. Sci. Libr. Compend., 9, 683-684.
[Emiliani 1968] Emiliani, E.; Riera, B. Enzymatic oxalate dcarboxylase in Aspergillus niger. II. Hydrogen peroxide formation and other characteristics of the oxalate decarboxylase (1968), Biochim. Biophys. Acta, 167, 414-421.
[Labrou 1995] Labrou, N.E.; Clonis, Y.D. Biomimetic dye-ligands for oxalate-recognizing enzymes. Studies with oxalate oxidase and oxalate decarboxylase (1995), J. Biotechnol., 40, 59-70.
[Dutton 1994] Dutton, M.V.; Kathiara, M.; Gallagher, I.M.; Evans, C.S. Purification and characterization of oxalate decarboxylase from Coriolus versicolor (1994), FEMS Microbiol. Lett., 116, 321-326.
[Mehta 1991] Mehta, A.; Datta, A. Oxalate decarboxylase from Collybia velutipes. Purification, characterization, and cDNA cloning (1991), J. Biol. Chem., 266, 23548-23553.
[Anand 2002] Anand, R.; Dorrestein, P.C.; Kinsland, C.; Begley, T.P.; Ealick, S.E. Structure of oxalate decarboxylase from Bacillus subtilis at 1.75 A resolution (2002), Biochemistry, 41, 7659-7669.
[Makela 2002] Makela, M.; Galkin, S.; Hatakka, A.; Lundell, T. Production of organic acids and oxalate decarboxylase in lignin-degrading white rot fungi (2002), Enzyme Microb. Technol., 30, 542-549.
[Reinhardt 2003] Reinhardt, L.A.; Svedruzic, D.; Chang, C.H.; Cleland, W.W.; Richards, N.G.J. Heavy atom isotope effects on the reaction catalyzed by the oxalate decarboxylase from Bacillus subtilis (2003), J. Am. Chem. Soc., 125, 1244-1252.
[Tanner 2000] Tanner, A.; Bornemann, S. Bacillus subtilis YvrK is an acid-induced oxalate decarboxylase (2000), J. Bacteriol., 182, 5271-5273.
[Kesarwani 2000] Kesarwani, M.; Azam, M.; Natarajan, K.; Mehta, A.; Datta, A. Oxalate decarboxylase from Collybia velutipes. Molecular cloning and its overexpression to confer resistance to fungal infection in transgenic tobacco and tomato (2000), J. Biol. Chem., 275, 7230-7238.
[Tanner 2001] Tanner, A.; Bowater, L.; Fairhurst, S.A.; Bornemann, S. Oxalate decarboxylase requires manganese and dioxygen for activity. Overexpression and characterization of Bacillus subtilis YvrK and YoaN (2001), J. Biol. Chem., 276, 43627-43634.
[Just 2004] Just, V.J.; Stevenson, C.E.M.; Bowater, L.; Tanner, A.; Lawson, D.M.; Bornemann, S. A closed conformation of Bacillus subtilis oxalate decarboxylase OxdC provides evidence for the true identity of the active site (2004), J. Biol. Chem., 279, 19867-19874.
[Svedruzic 2007] Svedruzic, D.; Liu, Y.; Reinhardt, L.A.; Wroclawska, E.; Cleland, W.W.; Richards, N.G. Investigating the roles of putative active site residues in the oxalate decarboxylase from Bacillus subtilis (2007), Arch. Biochem. Biophys., 464, 36-47.
[Just 2007] Just, V.J.; Burrell, M.R.; Bowater, L.; McRobbie, I.; Stevenson, C.E.; Lawson, D.M.; Bornemann, S. The identity of the active site of oxalate decarboxylase and the importance of the stability of active-site lid conformations (2007), Biochem. J., 407, 397-406.
[Muthusamy 2006] Muthusamy, M.; Burrell, M.R.; Thorneley, R.N.; Bornemann, S. Real-time monitoring of the oxalate decarboxylase reaction and probing hydron exchange in the product, formate, using fourier transform infrared spectroscopy (2006), Biochemistry, 45, 10667-10673.
[Burrell 2007] Burrell, M.R.; Just, V.J.; Bowater, L.; Fairhurst, S.A.; Requena, L.; Lawson, D.M.; Bornemann, S. Oxalate decarboxylase and oxalate oxidase activities can be interchanged with a specificity switch of up to 282,000 by mutating an active site lid (2007), Biochemistry, 46, 12327-12336.
[Dias 2006] Dias, B.B.; Cunha, W.G.; Morais, L.S.; Vianna, G.R.; Rech, E.L.; de Capdeville, G.; Aragao, F.J. Expression of an oxalate decarboxylase gene from Flammulina sp. in transgenic lettuce (Lactuca sativa) plants and resistance to Sclerotinia sclerotiorum (2006), Plant Pathol., 55, 187-193.
[Walz 2008] Walz, A.; Zingen-Sell, I.; Theisen, S.; Kortekamp, A. Reactive oxygen intermediates and oxalic acid in the pathogenesis of the necrotrophic fungus Sclerotinia sclerotiorum (2008), Eur. J. Plant Pathol., 120, 317-330.
[MacLellan 2009] MacLellan, S.R.; Helmann, J.D.; Antelmann, H. The YvrI alternative sigma factor is essential for acid stress induction of oxalate decarboxylase in Bacillus subtilis (2009), J. Bacteriol., 191, 931-939.
[Shen 2008] Shen, Y.H.; Liu, R.J.; Wang, H.Q. Oxalate decarboxylase from Agrobacterium tumefaciens C58 is translocated by a twin arginine translocation system (2008), J. Microbiol. Biotechnol., 18, 1245-1251.
[MacLellan 2008] MacLellan, S.R.; Wecke, T.; Helmann, J.D. A previously unidentified sigma factor and two accessory proteins regulate oxalate decarboxylase expression in Bacillus subtilis (2008), Mol. Microbiol., 69, 954-967.
[Cassland 2010] Cassland, P.; Sjoede, A.; Winestrand, S.; Joensson, L.J.; Nilvebrant, N.O. Evaluation of oxalate decarboxylase and oxalate oxidase for industrial applications (2010), Appl. Biochem. Biotechnol., 161, 255-263.
[Zhu 2010] Zhu, C.X.; Hong, F. Induction of an oxalate decarboxylase in the filamentous fungus Trametes versicolor by addition of inorganic acids (2010), Appl. Biochem. Biotechnol., 160, 655-664.
[Moomaw 2009] Moomaw, E.W.; Angerhofer, A.; Moussatche, P.; Ozarowski, A.; Garcia-Rubio, I.; Richards, N.G. Metal dependence of oxalate decarboxylase activity (2009), Biochemistry, 48, 6116-6125.
[Tabares 2009] Tabares, L.C.; Gaetjens, J.; Hureau, C.; Burrell, M.R.; Bowater, L.; Pecoraro, V.L.; Bornemann, S.; Un, S. pH-Dependent structures of the manganese binding sites in oxalate decarboxylase as revealed by high-field electron paramagnetic resonance (2009), J. Phys. Chem. B, 113, 9016-9025.
[Maekelae 2010] Maekelae, M.R.; Hilden, K.; Lundell, T.K. Oxalate decarboxylase: biotechnological update and prevalence of the enzyme in filamentous fungi (2010), Appl. Microbiol. Biotechnol., 87, 801-814.
[Moral 2011] Moral, M.E.; Tu, C.; Imaram, W.; Angerhofer, A.; Silverman, D.N.; Richards, N.G. Nitric oxide reversibly inhibits Bacillus subtilis oxalate decarboxylase (2011), Chem. Commun. (Camb. ), 47, 3111-3113.
[Imaram 2011] Imaram, W.; Saylor, B.T.; Centonze, C.P.; Richards, N.G.; Angerhofer, A. EPR spin trapping of an oxalate-derived free radical in the oxalate decarboxylase reaction (2011), Free Radic. Biol. Med., 50, 1009-1015.
[Wolfenden 2011] Wolfenden, R.; Lewis, C.A.; Yuan, Y. Kinetic challenges facing oxalate, malonate, acetoacetate, and oxaloacetate decarboxylases (2011), J. Am. Chem. Soc., 133, 5683-5685.
[Lin 2011] Lin, R.; Wu, R.; Huang, X.; Xie, T. Immobilization of oxalate decarboxylase to Eupergit and properties of the immobilized enzyme (2011), Prep. Biochem. Biotechnol., 41, 154-165.
[Saylor 2012] Saylor, B.T.; Reinhardt, L.A.; Lu, Z.; Shukla, M.S.; Nguyen, L.; Cleland, W.W.; Angerhofer, A.; Allen, K.N.; Richards, N.G. A structural element that facilitates proton-coupled electron transfer in oxalate decarboxylase (2012), Biochemistry, 51, 2911-2920.
[Winestrand 2014] Winestrand, S.; Sjoede, A.; Cassland, P.; Hilden, L.; Nilvebrant, N.; Joensson, L. Evaluation of oxalate decarboxylases in industrial bleaching filtrates and in pulp-mill experiments (2014), Ind. Biotechnol., 10, 126-129.
[Anbazhagan 2013] Anbazhagan, K.; Sasikumar, P.; Gomathi, S.; Priya, H.P.; Selvam, G.S. In vitro degradation of oxalate by recombinant Lactobacillus plantarum expressing heterologous oxalate decarboxylase (2013), J. Appl. Microbiol., 115, 880-887.
[Karmakar 2013] Karmakar, T.; Periyasamy, G.; Balasubramanian, S. CO2 migration pathways in oxalate decarboxylase and clues about its active site (2013), J. Phys. Chem. B, 117, 12451-12460.
[da Silva 2011] da Silva, L.F.; Dias, C.V.; Cidade, L.C.; Mendes, J.S.; Pirovani, C.P.; Alvim, F.C.; Pereira, G.A.; Aragao, F.J.; Cascardo, J.C.; Costa, M.G. Expression of an oxalate decarboxylase impairs the necrotic effect induced by Nep1-like protein (NLP) of Moniliophthora perniciosa in transgenic tobacco (2011), Mol. Plant Microbe Interact., 24, 839-848.
[Chakraborty 2013] Chakraborty, N.; Ghosh, R.; Ghosh, S.; Narula, K.; Tayal, R.; Datta, A.; Chakraborty, S. Reduction of oxalate levels in tomato fruit and consequent metabolic remodeling following overexpression of a fungal oxalate decarboxylase (2013), Plant Physiol., 162, 364-378.
[Zhu 2018] Zhu, W.; Reinhardt, L.A.; Richards, N.G.J. Second-shell hydrogen bond impacts transition-state structure in Bacillus subtilis oxalate decarboxylase (2018), Biochemistry, 57, 3425-3432 .
[Kotb 2018] Kotb, E. Production, purification and partial characterization for an oxalate decarboxylase (OxDcase) from the probiote Lactobacillus plantarum KSK-II (2018), Curr. Sci., 114, 835-844 .
[Sasikumar 2014b] Sasikumar, P.; Gomathi, S.; Anbazhagan, K.; Abhishek, A.; Paul, E.; Vasudevan, V.; Sasikumar, S.; Selvam, G.S. Recombinant Lactobacillus plantarum expressing and secreting heterologous oxalate decarboxylase prevents renal calcium oxalate stone deposition in experimental rats (2014), J. Biomed. Sci., 21, 86 .
[Liang 2015] Liang, X.; Moomaw, E.W.; Rollins, J.A. Fungal oxalate decarboxylase activity contributes to Sclerotinia sclerotiorum early infection by affecting both compound appressoria development and function (2015), Mol. Plant Pathol., 16, 825-836 .
[Kumar 2016] Kumar, V.; Chattopadhyay, A.; Ghosh, S.; Irfan, M.; Chakraborty, N.; Chakraborty, S.; Datta, A. Improving nutritional quality and fungal tolerance in soya bean and grass pea by expressing an oxalate decarboxylase (2016), Plant Biotechnol. J., 14, 1394-1405 .